MNXR158999: Indole 3 acetic acid export periplasm

Reaction: PMF (MNXM01) [side 1] + (indol-3-yl)acetate (MNXM383) [side 2] = PMF (MNXM01) [side 2] + (indol-3-yl)acetate (MNXM383) [side 1]
Mass and charge balanced. Transport between compartments.
Compounds:
- PMF (MNXM01; mnx:PMF), H, charge 1, SMILES [H+]
- (indol-3-yl)acetate (MNXM383; chebi:30854), C10H8NO2, charge -1, SMILES O=C([O-])CC1=CNC2=C1C=CC=C2

The same reaction in each source database:
- BiGG IND3ACtpp (Indole 3 acetic acid export periplasm): H+ [cytosol] + Indole 3 acetate C10H8NO2 [periplasm] = H+ [periplasm] + Indole 3 acetate C10H8NO2 [cytosol]
